Interleukin-6 family signaling

Organism: Homo sapiens
Source: Reactome R-HSA-6783589; GO: cytokine-mediated signaling pathway (GO:0019221)

The interleukin-6 (IL6) family of cytokines includes IL6, IL11, IL27, leukemia inhibitory factor (LIF), oncostatin M (OSM), ciliary neurotrophic factor (CNTF), cardiotrophin 1 and 2 (CT-1) and cardiotrophin-like cytokine (CLC) (Heinrich et al. 2003, Pflanz et al. 2002). The latest addition to this family is IL31, discovered in 2004 (Dillon et al. 2004). The family is defined largely by the shared use of the common signal transducing receptor Interleukin-6 receptor subunit beta (IL6ST, gp130). The IL31 receptor uniquely does not include this subunit, instead it uses the related IL31RA. The members of the IL6 family share very low sequence homology but are structurally highly related, forming anti-parallel four-helix bundles with a characteristic “up-up-down-down” topology (Rozwarski et al. 1994, Cornelissen et al. 2012).
Although each member of the IL6 family signals through a distinct receptor complex, their underlying signaling mechanisms are similar. Assembly of the receptor complex is followed by activation of receptor-associated Janus kinases (JAKs), believed to be constitutively associated with the receptor subunits.Activation of JAKs initiates downstream cytoplasmic signaling cascades that involve recruitment and phosphorylation of transcription factors of the Signal transducer and activator of transcription (STAT) family, which dimerize and translocate to the nucleus where they bind enhancer elements of target genes leading to transcriptional activation (Nakashima & Taga 1998).
Negative regulators of IL6 signaling include Suppressor of cytokine signals (SOCS) family members and PTPN11 (SHP-2).
IL6 is a pleiotropic cytokine with roles in processes including immune regulation, hematopoiesis, inflammation, oncogenesis, metabolic control and sleep.
IL6 and IL11 bind their corresponding specific receptors IL6R and IL11R respectively, resulting in dimeric complexes that subsequently associate with IL6ST, leading to IL6ST homodimer formation (in a hexameric or higher order complex) and signal initiation. IL6R alpha exists in transmembrane and soluble forms. The transmembrane form is mainly expressed by hepatocytes, neutrophils, monocytes/macrophages, and some lymphocytes. Soluble forms of IL6R (sIL6R) are also expressed by these cells. Two major mechanisms for the production of sIL6R have been proposed. Alternative splicing generates a transcript lacking the transmembrane domain by using splicing donor and acceptor sites that flank the transmembrane domain coding region. This also introduces a frameshift leading to the incorporation of 10 additional amino acids at the C terminus of sIL6R.A second mechanism for the generation of sIL6R is the proteolytic cleavage or 'shedding' of membrane-bound IL-6R. Two proteases ADAM10 and ADAM17 are thought to contribute to this (Briso et al. 2008). sIL6R can bind IL6 and stimulate cells that express gp130 but not IL6R alpha, a process that is termed trans-signaling. This explains why many cells, including hematopoietic progenitor cells, neuronal cells, endothelial cells, smooth muscle cells, and embryonic stem cells, do not respond to IL6 alone, but show a remarkable response to IL6/sIL6R. It is clear that the trans-signaling pathway is responsible for the pro-inflammatory activities of IL6 whereas the membrane bound receptor governs regenerative and anti-inflammatory IL6 activities
LIF, CNTF, OSM, CTF1, CRLF1 and CLCF1 signal via IL6ST:LIFR heterodimeric receptor complexes (Taga & Kishimoto 1997, Mousa & Bakhiet 2013). OSM signals via a receptor complex consisting of IL6ST and OSMR. These cytokines play important roles in the regulation of complex cellular processes such as gene activation, proliferation and differentiation (Heinrich et al. 1998).
Antibodies have been developed to inhibit IL6 activity for the treatment of inflammatory diseases (Kopf et al. 2010).
Evidence (PubMed): 8666978, 21982586, 9716487, 20410258, 9143707, 12773095, 22595692, 18490707, 9685167, 23880850, 7632928, 8069631, 20811382, 26551279

Part of: Signaling by Interleukins
Sub-pathways:
- IL-6-type cytokine receptor ligand interactions
- Interleukin-6 signaling

Genes (sub-pathways included) (27): 6881, 7999, 9093, CBL, CLCF1, CNTF, CNTFR, CRLF1, CTF1, IL11, IL11RA, IL31, IL31RA, IL6, IL6R, IL6ST, JAK1, JAK2, LIF, LIFR, OSM, OSMR, PTPN11, SOCS3, STAT1, STAT3, TYK2